Pathway figure: Lipo-SV as potent intranasal vaccine adjuvants to enhance antigen-specific mucosal immune response
Paper: Liposomal simvastatin potentiates intranasal H1N1 influenza subunit vaccine via increasing transcytosis of antigen and submucosal dendritic cell recruitment. Afeng Yang, et al. Acta Pharm Sin B. 2026 Mar;16(3). PMC13031069, F1
Text mining of the figure suggests these Homo sapiens genes: TLR4, RAB7B, CCL20, PIGR, CD69

Caption: Schematic illustration of Lipo-SV as potent intranasal vaccine adjuvants to enhance antigen-specific mucosal immune response. Lipo-SV increase their uptake by the nasal ECs and inhibit the geranylgeranylation of RAB5 and RAB7B GTPases by inhibiting the mevalonate pathway. ① Lipo-SV reduce the degradation of antigens in lysosomes through arrested maturation of endosomes, thus increasing the distribution of antigens in recycling endosomes (RE), endoplasmic reticulum (ER), and Golgi apparatus for enhanced transcytosis of antigens. ② Lipo-SV stimulate the nasal ECs to secrete chemokine CCL20 via the TLR4 pathway, which recruits more submucosal DCs for antigen uptake. ③ After capturing antigens, DCs mature and migrate to the CLNs, increasing antigen presentation and mucosal immune response of the i.n. subunit vaccine. EE, early endosomes; LE, late endosomes; pIgR, polymeric immunoglobulin receptor; TRMs, tissue-resident memory cells; SIgA, secretory IgA
